Reaction: H+ + NADPH + 2,4-Pentanedione <-> NADP+ + 4-Hydroxypentan-2-one (SABIO-RK)

Tetrahymena pyriformis: 20alpha-hydroxysteroid dehydrogenase (EC 1.1.1.149), P35430. Source: Purification and characterization of a novel dimeric 20 alpha-hydroxysteroid dehydrogenase from Tetrahymena pyriformis (PMID 8280099).
  NADPH + H+ + 2,4-Pentanedione => 4-Hydroxypentan-2-one + NADP+; rate law Michaelis-Menten; recombinant; pH 6.5, 25 °C; concentration(NADPH) 0.0001 M, Vmax/Km(2,4-Pentanedione) 1.5 l g^-1 s^-1, Km(2,4-Pentanedione) 0.00021 M, Vmax 0.00034 mol s^-1 g^-1